Regulator: IFI16 (interferon gamma inducible protein 16)
Species: Homo sapiens
Database: CollecTRI2
Regulator class: candidate transcription cofactor
Content: signed links from curated resources and from text mining of abstracts (ExTRI2); counts in brackets are statements of an increase or a decrease

Activated targets (36):
- CXCL8 (C-X-C motif chemokine ligand 8): ExTRI2; PMID 17699163
- FGF2 (fibroblast growth factor 2): ExTRI2; PMID 35371314
- CCL20 (C-C motif chemokine ligand 20): ExTRI2; PMID 27137868
- GLB1 (galactosidase beta 1): ExTRI2; PMID 17569615
- CDKN1A (cyclin dependent kinase inhibitor 1A): ExTRI2, NTNU Curated (7 up, 4 down); PMID 12925527, 15728246, 14990579, 15572361, 15208661, 17569615, 28990231, 14729471
- CYP19A1 (cytochrome P450 family 19 subfamily A member 1): ExTRI2; PMID 35593921
- E2F1 (E2F transcription factor 1): ExTRI2; PMID 15572361
- IL33 (interleukin 33): ExTRI2; PMID 23720728
- HMGB1 (high mobility group box 1): ExTRI2; PMID 26313692
- FLT1 (fms related receptor tyrosine kinase 1): ExTRI2 (2 up, 0 down); PMID 26002845
- CCL3 (C-C motif chemokine ligand 3): ExTRI2; PMID 23062757
- ISG15 (ISG15 ubiquitin like modifier): ExTRI2; PMID 35707762
- RIGI (RNA sensor RIG-I): ExTRI2; PMID 25002588
- SELE (selectin E): ExTRI2; PMID 17699163
- IFNB1 (interferon beta 1): ExTRI2 (20 up, 0 down); PMID 22691496, 29807326, 24970844, 21471287, 36270606, 26121674, 34742679, 26246511 and 7 more
- RB1 (RB transcriptional corepressor 1): ExTRI2 (3 up, 0 down); PMID 14729471, 15569046
- NFKBIA (NFKB inhibitor alpha): ExTRI2; PMID 17699163
- WT1 (WT1 transcription factor): TRRUST; PMID 18231640
- TLR4 (toll like receptor 4): ExTRI2; PMID 32903274
- ICAM1 (intercellular adhesion molecule 1): ExTRI2, TRRUST (7 up, 1 down); PMID 17699163, 19338980
- FGF1 (fibroblast growth factor 1): ExTRI2; PMID 35371314
- IL1B (interleukin 1 beta): ExTRI2 (4 up, 1 down); PMID 23764897, 35459254, 27354260, 32577124, 23720728
- TP53 (tumor protein p53): ExTRI2, TRRUST (7 up, 1 down); PMID 22618232, 12925527, 19170058, 14990579, 17981542, 15728246, 14729471
- APOL1 (apolipoprotein L1): ExTRI2 (4 up, 0 down); PMID 31664093
- PPARG (peroxisome proliferator activated receptor gamma): NTNU Curated; PMID 20444940
- CXCL10 (C-X-C motif chemokine ligand 10): ExTRI2 (3 up, 0 down); PMID 33200485, 27137868
- IFNA1 (interferon alpha 1): ExTRI2 (4 up, 0 down); PMID 25002588, 32641491, 34742679
- CD274 (CD274 molecule): ExTRI2 (4 up, 0 down); PMID 31896065, 32173085
- CEACAM1 (CEA cell adhesion molecule 1): ExTRI2; PMID 27264178
- CASP1 (caspase 1): ExTRI2 (3 up, 3 down); PMID 35459254, 21575908, 26313692, 22046441
- ENG (endoglin): ExTRI2 (2 up, 0 down); PMID 26002845
- RUNX2 (RUNX family transcription factor 2): ExTRI2; PMID 24355808
- BAX (BCL2 associated X, apoptosis regulator): ExTRI2; PMID 14990579
- IFNL1 (interferon lambda 1): ExTRI2; PMID 31445477
- IL18 (interleukin 18): ExTRI2; PMID 23720728
- PRKAA2 (protein kinase AMP-activated catalytic subunit alpha 2): ExTRI2 (2 up, 0 down); PMID 29286156

Repressed targets (8):
- AIM2 (absent in melanoma 2): ExTRI2 (0 up, 2 down); PMID 30104205, 22046441
- AR (androgen receptor): ExTRI2 (0 up, 2 down); PMID 16494870, 17339605
- CCND1 (cyclin D1): ExTRI2 (1 up, 1 down); PMID 15572361, 17569615
- MYC (MYC proto-oncogene, bHLH transcription factor): ExTRI2, TRRUST (0 up, 3 down); PMID 20052289, 22618232, 27280708, 19170058, 17569615
- NBN (nibrin): ExTRI2 (0 up, 2 down); PMID 17981541, 17981542
- SLC2A4 (solute carrier family 2 member 4): ExTRI2; PMID 35420480
- TBK1 (TANK binding kinase 1): ExTRI2 (1 up, 1 down); PMID 24131791
- TERT (telomerase reverse transcriptase): ExTRI2; PMID 20052289

Targets with no sign in the literature, given a positive sign by the database's default rules (4):
- BRCA1 (BRCA1 DNA repair associated): TRRUST; PMID 22618232
- NR3C1 (nuclear receptor subfamily 3 group C member 1): ExTRI2; PMID 20086048
- ESR1 (estrogen receptor 1): ExTRI2; PMID 24413532
- IL6 (interleukin 6): ExTRI2; PMID 25002588
